GDP-6-deoxy-D-talose biosynthesis

Source: MetaCyc pathway diagram

Identifier: PWY-5738

Processes:
1. GDP-α-D-mannose => GDP-4-dehydro-α-D-rhamnose + H2O
   catalysed by: Gmd; GDP-mannose 4,6-dehydratase; RfbD; Gmd (needs or is activated by Ca2+, NADP+, Mg2+) (inhibited by GDP-α-D-glucose, GDP-L-fucose, p-chloromercuriphenylsulfonate); CanM
2. NAD(P)H + H+ + GDP-4-dehydro-α-D-rhamnose => GDP-6-deoxy-α-D-talose + NAD(P)+
   catalysed by: Tld
